methylthiopropanoate degradation I (cleavage) (MetaCyc pathway; reactions matched in BKMS-react)

1. ATP + 3-(methylsulfanyl)propanoate + CoA = AMP + diphosphate + 3-(methylsulfanyl)propanoyl-CoA
   enzyme: 3-(methylthio)propionyl-CoA ligase (EC 6.2.1.44)
   note: natural substrates
   ids: MetaCyc RXN-12571; BRENDA BR51149
2. 3-(methylsulfanyl)propanoyl-CoA + oxidized electron-transfer flavoprotein + H+ = 3-(methylsulfanyl)acryloyl-CoA + reduced electron-transfer flavoprotein
   enzyme: 3-(methylsulfanyl)propanoyl-CoA 2-dehydrogenase (EC 1.3.99.41)
   note: natural substrates, generic, protein
   ids: MetaCyc RXN-12572
3. 3-(methylsulfanyl)acryloyl-CoA + H2O = 3-hydroxy-3-(methylsulfanyl)propanoyl-CoA
   enzyme: (methylthio)acryloyl-CoA hydratase (EC 4.2.1.155); no enzyme assigned
   note: natural substrates
   ids: MetaCyc RXN-16010; BRENDA BR51312
4. 3-hydroxy-3-(methylsulfanyl)propanoyl-CoA = 3-oxopropanoyl-CoA + methanethiol
   enzyme: no enzyme assigned; (methylthio)acryloyl-CoA hydratase (EC 4.2.1.155)
   note: natural substrates
   ids: MetaCyc RXN-16011; BRENDA BR51313
5. 3-oxopropanoyl-CoA + H2O = 3-oxopropanoate + CoA
   enzyme: (methylthio)acryloyl-CoA hydratase (EC 4.2.1.155); no enzyme assigned
   note: natural substrates
   ids: MetaCyc RXN-16012; BRENDA BR51314
6. 3-oxopropanoate = acetaldehyde + CO2
   enzyme: no enzyme assigned;  (EC 4.1.1); (methylthio)acryloyl-CoA hydratase (EC 4.2.1.155)
   note: malonate semialdehyde decarboxylase   (methylthio)acryloyl-CoA hydratase, the last step of four-step reaction (see R10936, R10945+R10946+R10947+R06973); natural substrates
   ids: KEGG R06973; MetaCyc RXN-16013; BRENDA BR51315
Gene names in square brackets are Swiss-Prot proteins with that EC number.